Candidate Homo sapiens genes, from OCR of the figure and alias matching: LBP, CD14, TLR4, TLR2

Caption: Contrast inflammatory signals in human gingival fibroblasts triggered by the different acylation structures of P. gingivalis LPS and E. coli LPS. P.g-LPS1690 upregulates the expression of IL-6 and IL-8, mainly via the MD-2/TLR4-NF-κB pathway. This process seemed to mimic hexa-acylated E. coli-LPS. Both P.g LPS1435/1449 and LPS1690 stimulate increased expression of TLR2, but E. coli LPS did not trigger TLR2. P.g-LPS1435/1449 primarily induced the p38/MAPK signaling pathway with little sensitization of the NF-κB pathway.
Paper: Pathogenesis of Important Virulence Factors of Porphyromonas gingivalis via Toll-Like Receptors. Lu Jia, et al. Front Cell Infect Microbiol. 2019;9:262. PMC6657652, Figure 2
Pathway figure: Contrast inflammatory signals in human gingival fibroblasts triggered by the different acylation structures of P
